betaxanthin biosynthesis

Source: MetaCyc pathway diagram

Identifier: PWY-5426

Processes:
1. L-dopa + H+ => dopamine + CO2
   catalysed by: tyrosine decarboxylase / dopa decarboxylase; dopa decarboxylase / tyrosine decarboxylase; AADC
2. SAM + dopamine => SAH + 3-methoxytyramine + H+
   catalysed by: catechol O-methyltransferase, membrane-bound form [membrane] (needs or is activated by Mg2+ [membrane]) (inhibited by entacapone [membrane], Ca2+ [membrane], SAH [membrane], nordihydroguaiaretate [membrane], 3-methoxytyramine [membrane], nitecapone [membrane], tolcapone [membrane], tropolone [membrane])
3. 3-methoxytyramine + betalamate => H2O + H+ + betaxanthin
